Compound: Heliangin
KEGG compound C09474

Properties
- Formula: C20H26O6
- Exact mass: 362.1729
- Mol weight: 362.42

Classification
- Phytochemical compounds > Terpenoids > Sesquiterpenoids (C15) > Germacrenes

Cross-references
- CAS: 13323-48-3
- PubChem: 11665
- KNApSAcK: C00000235 C00011867
- NIKKAJI: J16.188H
